Calvin cycle in Rhodopseudomonas palustris (strain BisB5)

Class: Carbohydrate biosynthesis

Member: Fructose-1,6-bisphosphatase class 1, gene fbp (RPD_1050), UniProt Q13CA1, EC 3.1.3.11
  beta-D-fructose 1,6-bisphosphate + H2O = beta-D-fructose 6-phosphate + phosphate [RHEA:11064]
  Cofactors: Mg(2+)
  Location: Cytoplasm
  Evidence for the pathway: by sequence model
